A compound

Properties:
* Formula: C5H10O6PR

The compound described above: Deoxynucleoside phosphate
KEGG compound C03607

Comment:
* Generic compound in reaction hierarchy

Cross-references:
* PubChem:
* ChEBI:
